OR4D5 (olfactory receptor, family 4, subfamily D, member 5)
Signalling relations curated in SPIKE. Organism: Homo sapiens.

- Member of: Olfactory receptors-F4 (family)